Relations of Homo sapiens GTF2I in Comparative Toxicogenomics Database, through Pathway Commons
Pathway Commons computed the links between genes from records about chemicals. Many just mean that two genes share a chemical or a treatment in the cited papers.

GTF2I has its expression controlled by NOG [PMID 27188386].
GTF2I has its state changed by OGA.
GTF2I is affected by 1-chloro-2,4-dinitrobenzene; 17beta-estradiol [PMID 27026707]; 2-methylcholine [PMID 21179406]; Glucose [PMID 32942007]; Lactic Acid [PMID 30851411]; N(alpha)-methyl-L-tryptophan [PMID 31054353]; N-methyl-N'-nitro-N-nitrosoguanidine [PMID 26921499]; acetylsalicylic acid [PMID 11906190]; aristolochic acid A [PMID 33212167]; benzo[a]pyrene [PMID 26238291, 27901495]; bisphenol A [PMID 32145629, 33670352]; butanal [PMID 26079696]; cadmium dichloride [PMID 26472689]; caffeine [PMID 35688186]; cerium trichloride [PMID 28954213]; cobalt dichloride [PMID 19320972]; copper(II) sulfate [PMID 19549813]; coumarin [PMID 35688186]; dorsomorphin [PMID 27188386]; enzyme inhibitor [PMID 23301498]; hexadecanoic acid [PMID 28073184]; ivermectin [PMID 32959892]; menadione [PMID 20044591]; paclitaxel [PMID 15000894]; paracetamol [PMID 21420995, 29067470, 33387578].
GTF2I is affected by perfluorooctanoic acid [PMID 26879310]; reactive oxygen species [PMID 31165168]; ribonucleotide; silicon dioxide [PMID 25895662]; sodium arsenite [PMID 28229933]; tert-butyl hydroperoxide [PMID 15336504]; trichostatin A [PMID 24935251, 27188386, 28542535]; valproic acid [PMID 19136453, 20546886, 21427059, 23179753, 25979313, 26272509 and 2 more]; vorinostat [PMID 27188386]; zoledronic acid [PMID 20977926].
GTF2I is in a complex with RRM2.